Pathway figure: l-Lysine catabolism by P
Paper: The davDT Operon of Pseudomonas putida, Involved in Lysine Catabolism, Is Induced in Response to the Pathway Intermediate δ-Aminovaleric Acid. Olga Revelles, et al. J Bacteriol. 2004 Jun;186(11):3439-3446. PMC415776, F1
Automatic matches of the figure's words to Homo sapiens gene names (unchecked): WDTC1

Caption: l-Lysine catabolism by P. putida. l-Lysine has been proposed to enter into the periplasmic space through the OprD porin (). Subsequently, it is transported to the cytoplasm (the present study) and is metabolized through two branches that converge at δ-aminovaleric acid (, ). Further metabolism of δ-aminovaleric acid yields glutaric acid that is channeled to Krebs cycle intermediates. The thick arrows indicate the main catabolic pathway (Revelles, unpublished). The enzymatic steps are indicated as follows: 1, l-lysine decarboxylase; 2, cadaverine aminotransferase; 3, 1-piperideine dehydrogenase; 4, l-lysine monooxygenase; 5, 5-aminovaleramide amidase; 6, 5-aminovalerate aminotransferase; 7, glutarate semialdehyde dehydrogenase.
